# minor curlin subunit
KEGG ortholog K04335
Symbol: csgB

Pathways
- Biofilm formation - Escherichia coli (map02026)

Functional classification
- KEGG Orthology (KO) > Brite Hierarchies > Protein families: signaling and cellular processes > Secretion system
- Secretion system > Extracellular nucleation-precipitation pathway > Curli assembly protein

Genes in model organisms
- Escherichia coli K-12 MG1655: csgB

References
- Shu Q et al. The E. coli CsgB nucleator of curli assembles to beta-sheet oligomers that alter the CsgA fibrillization mechanism. Proc Natl Acad Sci U S A 109:6502-7 (2012) PMID:22493266
- Barnhart MM and Chapman MR. Curli biogenesis and function. Annu Rev Microbiol 60:131-47 (2006) PMID:16704339
